Source: MetaCyc pathway diagram

Processes:
1. ATP + F6P => β-D-fructose 1,6-bisphosphate + ADP + H+
   catalysed by: cytosolic 6-phosphofructokinase (inhibited by ATP); PfkA; PfkA (needs or is activated by F6P, GDP, ADP, Mg2+) (inhibited by phosphoenolpyruvate); PfkB (needs or is activated by Mg2+) (inhibited by β-D-fructose 1,6-bisphosphate, K+, phosphate, ATP); PFK-B; PFK-A; PSK I [plastid] (needs or is activated by phosphate [plastid]) (inhibited by 2-phospho-D-glycerate [plastid], 13-DPG [plastid], ADP [plastid], 2-phosphoglycolate [plastid], phosphoenolpyruvate [plastid]); 6-phosphofructokinase (needs or is activated by citrate [leucoplast], F6P [leucoplast]) (inhibited by sodium sulfate [leucoplast], 3-phospho-D-glycerate [leucoplast], 2-phospho-D-glycerate [leucoplast], ADP [leucoplast], phosphoenolpyruvate [leucoplast], ATP [leucoplast]); chloroplastic 6-phosphofructokinase [chloroplast] (inhibited by 2-phosphoglycolate [chloroplast], 2-phospho-D-glycerate [chloroplast], ATP [chloroplast], phosphoenolpyruvate [chloroplast], 3-phospho-D-glycerate [chloroplast]); PFK-C; PFK II (inhibited by phosphoenolpyruvate, ADP, 13-DPG, 2-phosphoglycolate)
2. diphosphate + F6P <=> H+ + phosphate + β-D-fructose 1,6-bisphosphate
   catalysed by: PFP (6-phosphofructokinase β subunit, 6-phosphofructokinase α subunit) (needs or is activated by β-D-fructose 2,6-bisphosphate) (inhibited by phosphoenolpyruvate, phosphate); PFP (6-phosphofructokinase α subunit, 6-phosphofructokinase β subunit) (needs or is activated by β-D-fructose 2,6-bisphosphate); PPi-PFK
3. β-D-fructose 1,6-bisphosphate <=> D-glyceraldehyde 3-phosphate + DHAP
   catalysed by: fructose-1,6-phosphate aldolase (inhibited by DHAP); cytosolic fructose-bisphosphate aldolase; fructose-bisphosphate aldolase A; fructose-bisphosphate aldolase; chloroplastic fructose-bisphosphate aldolase [chloroplast]; FbaB (needs or is activated by citrate) (inhibited by borohydride); Fba; FbaA (needs or is activated by K+, ammonium, Zn2+) (inhibited by EDTA, Ni2+); fructose-1,6-biphosphate aldolase; Fba (inhibited by EDTA); fructose-bisphosphate aldolase C; D-fructose 1,6-bisphosphate aldolase; cytosolic fructose-1,6-biphosphate aldolase (needs or is activated by D-ribose 5-phosphate) (inhibited by phosphoenolpyruvate, D-gluconate 6-phosphate, L-dehydro-ascorbate); cytosolic fructose-1,6-bisphosphate aldolase (inhibited by AMP, ATP, ADP, D-ribose 5-phosphate); fructose-bisphosphate aldolase B; Fba (needs or is activated by citrate); FbaA; FbaB; 6-deoxy-5-ketofructose 1-phosphate synthase
4. DHAP <=> D-glyceraldehyde 3-phosphate
   catalysed by: cTPI (inhibited by iodoacetate, copper sulfate, p-hydroxymercuribenzoate, arsenate, 2-phosphoglycolate); TpiA; Pgk; cytosolic triose phosphate isomerase (inhibited by F6P, 3-phospho-D-glycerate, α-D-glucopyranose 1-phosphate, chloroacetol-phosphate, 2,3-diphospho-D-glycerate, ATP, phosphoenolpyruvate, β-D-fructose 1,6-bisphosphate, citrate, β-D-glucose 6-phosphate, succinate, 2-phosphoglycolate, 2-phospho-D-glycerate); At3g55440 (inhibited by GSSG); TIM; cpTPI [chloroplast] (inhibited by 2-phospho-D-glycerate [chloroplast], iodoacetate [chloroplast], arsenate [chloroplast], copper sulfate [chloroplast], p-hydroxymercuribenzoate [chloroplast]); TpiA (inhibited by 2-phosphoglycolate)
5. NAD+ + phosphate + D-glyceraldehyde 3-phosphate <=> H+ + 13-DPG + NADH
   catalysed by: glyceraldehyde 3-phosphate dehydrogenase; GAPDH; Gap (inhibited by arsenate, D-glyceraldehyde 3-phosphate, L-glyceraldehyde 3-phosphate); GapA (needs or is activated by arsenate) (inhibited by iodoacetate); glyceraldehyde-3-phosphate dehydrogenase; GapA; GapC (inhibited by cyclic-AMP, NADH, ADP, β-D-fructose 1,6-bisphosphate, AMP, phosphoenolpyruvate, ATP); Gap; testis-specific glyceraldehyde-3-phosphate dehydrogenase; NAD-dependent glyceraldehyde-3-phosphate dehydrogenase [chloroplast]; glyceraldehyde 3-phosphate dehydrogenase (inhibited by Cu2+, iodoacetamide, p-chloromercuribenzoate, Hg2+); GAPDH (inhibited by NADH, 2,3-diphospho-D-glycerate)
6. ADP + 13-DPG <=> ATP + 3-phospho-D-glycerate
   catalysed by: plastidic 3-phosphoglycerate kinase [chloroplast] (inhibited by ATP [chloroplast]); Pgk; PRP 2; phosphoglycerate kinase; cytosolic 3-phosphoglycerate kinase (inhibited by ATP); phosphoglycerate kinase 2
7. D-glyceraldehyde 3-phosphate + NADP+ + H2O => 2 H+ + NADPH + 3-phospho-D-glycerate
   catalysed by: GapN (needs or is activated by ammonium, K+, Na+) (inhibited by D-erythrose 4-phosphate, 3-phosphooxypyruvate, D-sedoheptulose 7-phosphate); cytosolic NADP-dependent glyceraldehyde-3-phosphate dehydrogenase; NP-GAPDH
8. 3-phospho-D-glycerate <=> 2-phospho-D-glycerate
   catalysed by: 2,3-bisphosphoglycerate-independent phosphoglycerate mutase 1; Pgm (needs or is activated by Mg2+, Mn2+, Co2+); iPGM (needs or is activated by Mg2+); cytoplasmic 2,3-bisphosphoglycerate-independent phosphoglycerate mutase; cytosolic cofactor-independent phosphoglycerate mutase; 2,3-bisphosphoglycerate-independent phosphoglycerate mutase 2; plastidic cofactor-independent phosphoglycerate mutase [plastid]; PgmI; phosphoglycerate mutase; GpmM
9. 2-phospho-D-glycerate <=> H2O + phosphoenolpyruvate
   catalysed by: Eno (needs or is activated by Mg2+, Mn2+) (inhibited by citrate, D-threo-isocitrate); Hev b9; LOS2 [cytoplasm]; Eno; Eno (needs or is activated by Mg2+) (inhibited by acidulated phosphate fluoride, fluoride); Eno (needs or is activated by Mg2+) (inhibited by fluoride); cytosolic enolase (needs or is activated by Mg2+) (inhibited by fluoride, Ni2+, 2-phosphoglycolate, diphosphate, Ca2+); Eno (needs or is activated by Mg2+) (inhibited by fluoride, phosphate); MSE; MBP-1; NSE; enolase; plastidic enolase [chloroplast] (needs or is activated by Mg2+ [chloroplast]) (inhibited by fluoride [chloroplast], Ca2+ [chloroplast], diphosphate [chloroplast], Ni2+ [chloroplast], 2-phosphoglycolate [chloroplast])
10. ADP + phosphoenolpyruvate + H+ <=> ATP + pyruvate
   catalysed by: Pyk (needs or is activated by phosphoenolpyruvate, Co2+, Mg2+, Mn2+); CTHBP; cytosolic pyruvate kinase (needs or is activated by K+, Mg2+) (inhibited by glu, ATP, β-D-fructose 1,6-bisphosphate); pyruvate kinase R/L; Pyk; plastidic pyruvate kinase (needs or is activated by 3-phospho-D-glycerate [leucoplast], GDP [leucoplast], trp [leucoplast], AMP [leucoplast], phosphate [leucoplast], GMP [leucoplast], CMP [leucoplast], K+ [leucoplast], Mg2+ [leucoplast], UDP [leucoplast], asp [leucoplast]) (inhibited by citrate [leucoplast], Ca2+ [leucoplast], ATP [leucoplast], Ni2+ [leucoplast], fumarate [leucoplast], oxalate [leucoplast]); pyruvate kinase; Pyk (needs or is activated by β-D-fructose 1,6-bisphosphate, Mg2+); cytosolic pyruvate kinase (needs or is activated by asp, K+, Mg2+) (inhibited by rutin, quercetin, oxalate, glu); pyruvate kinase (needs or is activated by β-D-fructose 1,6-bisphosphate, glucose-1,6-bisphosphate, cyclic-AMP, Mn2+, Mg2+) (inhibited by Ca2+, ATP, ala, ADP); PykF (needs or is activated by Ca2+, β-D-fructose 1,6-bisphosphate, K+, Mg2+) (inhibited by succinyl-CoA, Ca2+, ATP, GTP); PykA (needs or is activated by AMP, K+, Mg2+, D-ribose 5-phosphate, D-glucose 6-phosphate) (inhibited by phosphate); plastidic pyruvate kinase (pyruvate kinase α subunit, pyruvate kinase β subunit) (needs or is activated by Mg2+ [plastid], K+ [plastid], D-gluconate 6-phosphate [plastid]) (inhibited by 2-oxoglutarate [plastid], citrate [plastid], oxalate [plastid]); PykF (needs or is activated by K+, Mn2+, ammonium, β-D-fructose 1,6-bisphosphate, Mg2+) (inhibited by phosphate)

The pathway described above is: glycolysis IV

Identifier: PWY-1042
